Tcf12: innate immunity interactions
Curated in InnateDB. Organism: Mus musculus.

- Tcf12 interacts with Trac (physical association; Trac dna). chromatin immunoprecipitation assay, thymocyte, PMID 19596981